FRK
Type: protein
Organism: Homo sapiens
Identifier: P42685
Protein name: Tyrosine-protein kinase FRK

Curated causal relations that act on it:
regorafenib (chemical) down-regulates the activity of FRK by chemical inhibition.
  Evidence (PMID 24756792; Homo sapiens): In biochemical in vitro or cell-based assays, Regorafenib or its major human active metabolites M-2 and M-5 inhibited the activity of RET,VEGFR 1-3, KIT, PDGFR-alpha, PDGFR-beta, FGFR1, FGFR2, TIE2, DDR2, TrkA, Eph2A, RAF-1, BRAF, BRAFV600E, SAPK2, PTK5, and Abl at concentrations that can be achieved clinically.